Reaction: S-adenosyl-L-homocysteine (MNXM1102167) + 24-methylidenelophenol (MNXM1371336) = 24-methylenecycloartanol (MNXM1108276) + (S)-S-adenosyl-L-methionine (MNXM1363766)
Not balanced or not checked.
Compounds:
- S-adenosyl-L-homocysteine (MNXM1102167; chebi:57856), C14H20N6O5S, charge 0, SMILES NC1=NC=NC2=C1N=CN2[C@@H]1O[C@H](CSCC[C@H]([NH3+])C(=O)[O-])[C@@H](O)[C@H]1O
- 24-methylidenelophenol (MNXM1371336; chebi:29107), C29H48O, charge 0, SMILES C=C(CC[C@@H](C)[C@H]1CC[C@H]2C3=CC[C@H]4[C@H](C)[C@@H](O)CC[C@]4(C)[C@H]3CC[C@]12C)C(C)C
- 24-methylenecycloartanol (MNXM1108276; chebi:1307), C31H52O, charge 0, SMILES C=C(CC[C@@H](C)[C@H]1CC[C@@]2(C)[C@@H]3CC[C@H]4C(C)(C)[C@@H](O)CC[C@@]45C[C@@]35CC[C@]12C)C(C)C
- (S)-S-adenosyl-L-methionine (MNXM1363766; chebi:142094), C15H23N6O5S, charge 1, SMILES C[S@@+](CC[C@H]([NH3+])C(=O)[O-])C[C@H]1O[C@@H](N2C=NC3=C2N=CN=C3N)[C@H](O)[C@@H]1O

The same reaction in each source database:
- SABIO-RK: S-Adenosyl-L-methionine + 24-Methylenecycloartanol = S-Adenosyl-L-homocysteine + 24-Methylene lophenol

Names: 24-methylenesterol C-methyltransferase
EC numbers: 2.1.1.143 (24-methylenesterol C-methyltransferase)
Source identifiers: SABIO-RK 12314
MetaNetX MNXR131219
